One subsystem of Bordbar2011_TissueSpecific-Hepatocyte_MetabolicNetwork (BioModels MODEL1111070001), a genome-scale metabolic model of Homo sapiens: 2 reactions and 3 genes.

- 5-Formiminotetrahydrofolate + 2 H+ <-> 5,10-Methenyltetrahydrofolate + Ammonium in the cytoplasm. formimidoyltetrahydrofolate cyclodeaminase, encoded by NM_206965.1 or NM_006657.2.
- L-Histidine <-> Ammonium + Urocanate in the cytoplasm. histidase, encoded by NM_002108.2.

Genes: NM_206965.1, NM_006657.2, NM_002108.2

Subsystem: Histidine Degradation